Causal activity model. Organism: Mus musculus.

1. activity of Secisbp2 [PMID 27956496]
   occurs in: liver [PMID 27956496]
   is causally upstream of or within RNA catabolic process [PMID 27956496]

2. activity of Secisbp2 [PMID 27956496]
   occurs in: liver [PMID 27956496]
   is causally upstream of or within mRNA stabilization [PMID 27956496]

3. activity of Secisbp2 [PMID 27956496]
   occurs in: liver [PMID 27956496]
   is causally upstream of or within selenocysteine incorporation [PMID 27956496]

4. activity of Secisbp2 [PMID 27956496]
   occurs in: liver [PMID 27956496]
   is causally upstream of or within translation [PMID 27956496]

Gene products: Secisbp2

Model: Secisbp2 mouse PMID:27956496